Reaction: Albireodelphin (MNXM1368868) = Gentiodelphin (MNXM1371969)
Not balanced or not checked.
Compounds:
- Albireodelphin (MNXM1368868; seedM:cpd15070), C42H46O25, charge 0, SMILES O=C1C=C2OC(C3=CC(O)=C(O)C(O[C@@H]4O[C@H](CO)[C@@H](O)[C@H](O)[C@H]4O)=C3)=C(O[C@@H]3O[C@H](CO)[C@@H](O)[C@H](O)[C@H]3O)C=C2C(O[C@@H]2O[C@H](COC(=O)/C=C/C3=CC=C(O)C(O)=C3)[C@@H](O)[C@H](O)[C@H]2O)=C1
- Gentiodelphin (MNXM1371969; seedM:cpd05548), C51H52O28, charge 0, SMILES O=C1C=C2OC(C3=CC(O)=C(O)C(O[C@@H]4O[C@H](COC(=O)/C=C/C5=CC=C(O)C(O)=C5)[C@@H](O)[C@H](O)[C@H]4O)=C3)=C(O[C@@H]3O[C@H](CO)[C@@H](O)[C@H](O)[C@H]3O)C=C2C(O[C@@H]2O[C@H](COC(=O)/C=C/C3=CC=C(O)C(O)=C3)[C@@H](O)[C@H](O)[C@H]2O)=C1

The same reaction in each source database:
- ModelSEED: Albireodelphin = Gentiodelphin

Names: R07924
EC numbers: 2.3.1.-
Source identifiers: ModelSEED rxn07714
MetaNetX MNXR196074
